DOC2B (double C2 domain beta)
Homo sapiens, PhosphoSitePlus regulatory sites

Protein type: Lipid-binding
UniProt: Q14184

Modified sites with a known effect (2):
- S34 phosphorylation: IRPIKQIsDYFPRFP | function: intracellular localization | note: translocated to the plasma membrane, enhanced glucose uptake | PMID 30369065
- Y301 phosphorylation: AAMDANGySDPYVKT | domain C2 | function: molecular association, regulation | protein binding: KLC1 (induced) | note: increase GLUT4 translocation, important for Glucose uptake and protect cells against InsRes stimuli | PMID 30707251
